# Hydrogenobyrinate
KEGG compound C06399
Also called: Hydrogenobyrinic acid

Properties:
- Formula: C45H60N4O14
- Exact mass: 880.4106
- Mol weight: 880.97

Reactions:
- Precorrin 8X <=> Hydrogenobyrinate (R05177, EC 5.4.99.61)
- Hydrogenobyrinate + 2 L-Glutamine + 2 ATP + 2 H2O <=> Hydrogenobyrinate a,c diamide + 2 Orthophosphate + 2 L-Glutamate + 2 ADP (R05224, EC 6.3.5.9)

Pathways:
- Porphyrin metabolism (map00860)
- Metabolic pathways (map01100)
- Biosynthesis of cofactors (map01240)

Modules:
- Cobalamin biosynthesis, aerobic, uroporphyrinogen III => precorrin 2 => cobyrinate a,c-diamide (M00925)

Cross-references:
- PubChem: 8635
- ChEBI: 17926
- J-GLOBAL: J2.144.750A
